Caption: (A) (i) Proposed biosynthetic pathway for phevalin synthesis. A: adenylation domain; C: condensation domain; T: thiolation domain; R: reductase domain. Adapted from Figure 1 in Zimmermann et al. Chem. Biol.2010, 17, 925–93020851341. Used by permission, copyright 2010 Elsevier. (ii) Various reactions of aminoacetone or 1-amino-3-methylbutan-2-one (AMB) in bacteria. (B) EHEC uses complex signaling cascades to coordinate the expression of genes related to fucose utilization and virulence factors production. (C) Microbiota, such as Bacteroides thetaiotaomicron, cleave fucose from the mucus layer, which is sensed by EHEC as a cue that it has arrived in the intestinal lumen. Later, as the disease progresses and mucinases from EHEC have obliterated the mucus layer, EHEC forms an attaching and effacing lesion. Adapted from Sperandio et al. Used by permission, copyright 2010 Elsevier.
Paper: Quorum Sensing Autoinducer-3 Finally Yields to Structural Elucidation. Delmis E. Hernandez, et al. ACS Cent Sci. 2020 Feb 26;6(2):93-96. PMC7047277, F1
Pathway figure: (i) Proposed biosynthetic pathway for phevalin synthesis
